TUBB4B (tubulin beta 4B class IVb)
Homo sapiens, PhosphoSitePlus regulatory sites

Protein type: Cytoskeletal; Motility/polarity/chemotaxis
UniProt: P68371

Modified sites with a known effect (1):
- K19 monomethylation: CGNQIGAkFWEVISD | domain Tubulin | function: molecular association, regulation | protein binding: L3MBTL iso4 (induced) | PMID 23583077
